CFH (complement factor H)
Signalling relations curated in SPIKE. Organism: Homo sapiens.

Upstream: MIR146A inhibits (-) CFH [Lukiw 2008, PMID 18801740]
Interacts with: GRB2 (Y2H) [PMID 18624398]; CFHR1 (IP) [PMID 16189514]